MNXR184195: reaction in the MetaNetX namespace

Reaction: beta-D-fructose 1,6-bisphosphate = 1-deoxy-2,3-hexodiulose-6-phosphate + phosphate
Mass and charge balanced.
Compounds:
- beta-D-fructose 1,6-bisphosphate (MNXM1364229; chebi:32966), C6H10O12P2, charge -4, SMILES O=P([O-])([O-])OC[C@H]1O[C@](O)(COP(=O)([O-])[O-])[C@@H](O)[C@@H]1O
- 1-deoxy-2,3-hexodiulose-6-phosphate (MNXM818520; metacycM:CPD-20125), C6H9O8P, charge -2, SMILES CC(=O)C(=O)C(O)C(O)COP(=O)([O-])[O-]
- phosphate (MNXM9; chebi:43474), HO4P, charge -2, SMILES [H]OP(=O)([O-])[O-]

The same reaction in each source database:
- MetaCyc RXN-18820: beta-D-fructofuranose 1,6-bisphosphate => 1-deoxy-2,3-hexodiulose-6-phosphate + phosphate
- ModelSEED rxn41693: beta-D-Fructose 1,6-bisphosphate = Phosphate + 1-deoxy-2,3-hexodiulose-6-phosphate
